Palladacycle complex AJ-5 induces apoptotic cell death while reducing autophagic flux in rhabdomyosarcoma cells
The palladacycle complex AJ-5 induces apoptotic cell death while reducing autophagic flux in rhabdomyosarcoma cells. Jenna Susan Bleloch, et al. Cell Death Discov. 2019;5:60. PMC6349869, F7

At low concentrations (≤0.2 µM) in aRMS and eRMS cells AJ-5 induces DSBs leading to increased levels of γH2AX and activation of both the canonical DSB pathway (ATM/Chk2) and the p38/MAPK stress signalling pathway. This results in a p21-induced G1 cell cycle arrest followed by the activation of the extrinsic and intrinsic apoptotic pathways and a reduction in autophagic flux

Candidate Homo sapiens genes, from OCR of the figure and alias matching: MAPK11, MAPK13, CHEK2, MAPK14, MAPK12, MAPK10, MAPK8, MAPK9, MAPK1, MAPK3, ATM
